A lipid-related gene of Arabidopsis thaliana (LIPID MAPS Proteome Database).

EC Number: 2.3.1.51
Summary: Encodes a plastidic lysophosphatidic acid acyltransferase (LPAAT). Is critical for chloroplasts phosphatidic acid biosynthesis. The null allele is embryo lethal.
Catalytic Activity: Acyl-CoA + 1-acyl-sn-glycerol 3-phosphate = CoA + 1,2-diacyl-sn-glycerol 3-phosphate. {ECO:0000269 PubMed:14976237, ECO:0000269 PubMed:15169931}.
Function: Converts lysophosphatidic acid (LPA) into phosphatidic acid by incorporating acyl moiety at the 2 position. Has preference for C-16-CoA substrates compared to C-18-CoA substrates. Essential for embryo development during the transition from the globular to the heart stage when chloroplasts begin to form. {ECO:0000269 PubMed:14976237, ECO:0000269 PubMed:15169931}.
Pathway: Phospholipid metabolism; CDP-diacylglycerol biosynthesis; CDP-diacylglycerol from sn-glycerol 3-phosphate: step 2/3.
Similarity: Belongs to the 1-acyl-sn-glycerol-3-phosphate acyltransferase family. {ECO:0000305}.
Subcellular Location: Plastid, chloroplast membrane {ECO:0000269 PubMed:12766230, ECO:0000269 PubMed:15169931}; Multi- pass membrane protein {ECO:0000269 PubMed:12766230, ECO:0000269 PubMed:15169931}.
Tissue Specificity: Widely expressed. Expressed at higher level in leaves. Expressed at lower level in silique walls compared to leaves. {ECO:0000269 PubMed:14976237, ECO:0000269 PubMed:15169931}.
KEGG pathways: Glycerolipid metabolism; Glycerophospholipid metabolism
Reactome pathways: ChREBP activates metabolic gene expression; Synthesis of PA
GO function: 1-acylglycerol-3-phosphate O-acyltransferase activity (IGI)
GO process: CDP-diacylglycerol biosynthetic process (IEA); embryo development ending in seed dormancy (IMP); phosphatidylglycerol biosynthetic process (IMP)
GO component: chloroplast (IDA); chloroplast envelope (IDA); integral component of membrane (IEA); plastid (IDA)
Domains: 1-acyl-sn-glycerol-3-phosphate acyltransferase; Phospholipid/glycerol acyltransferase

The entry described above is ATS2, 1-acyl-sn-glycerol-3-phosphate acyltransferase 1 (Arabidopsis thaliana).